Data on one enzyme class from the literature (BRENDA) (part 1 of 2)

Natural substrates and products:
- L-histidinol phosphate + H2O -> ?; Salmonella enterica subsp. enterica serovar Typhimurium, Serratia marcescens, Neurospora crassa, Escherichia coli, Salmonella enterica subsp. enterica serovar Typhimurium TA387, Corynebacterium glutamicum, Saccharomyces cerevisiae, Buchnera aphidicola, Bacillus subtilis [Staples 1980, Brady 1973, Staples 1979, Sugiura 1987, Carsiotis 1974a, Grisolia 1982, Houston 1974a, Araki 1974, Houston 1974b, Millay 1973, Gorman j.A.; Hu 1969, Ames 1957, Carsiotis 1974b, Brady 1972, Clark 1998, le Coq 1999]
- L-histidinol phosphate + H2O -> L-histidinol + phosphate; Lactococcus lactis subsp. lactis, Lactococcus lactis subsp. lactis IL1403, Corynebacterium glutamicum, Corynebacterium glutamicum LMG 3730, Corynebacterium glutamicum ATCC 13032, Corynebacterium glutamicum JCM 1318, Corynebacterium glutamicum NCIMB 10025, Corynebacterium glutamicum DSM 20300, Medicago truncatula, Mycobacterium tuberculosis, Mycobacterium tuberculosis H37Rv, Mycobacterium tuberculosis ATCC 25618 [Ghodge 2013, Kulis-Horn 2014, Kulis-Horn 2017, Ruszkowski 2016, Jha 2018]
- L-histidinol phosphate + H2O -> L-histidinol + phosphate (the enzyme catalyses the eigthth step of histidine biosynthesis); Thermus thermophilus, Thermus thermophilus HB8 / ATCC 27634 / DSM 579 [Omi 2004]

Substrates and products:
- does not show any phosphatase activity with p-nitrophenyl phosphate; Thermococcus onnurineus [Lee 2008]
- no activity with inositol monophosphate by wild-type or mutant Mtb HolPases. Phosphate detection with malachite green; Mycobacterium tuberculosis, Mycobacterium tuberculosis H37Rv, Mycobacterium tuberculosis ATCC 25618 [Jha 2018]
- no substrate: 4-nitrophenyl phosphate; Corynebacterium glutamicum, Corynebacterium glutamicum DSM 20300 [Kulis-Horn 2017]
- AMP + H2O -> ?; Thermococcus onnurineus [Lee 2008]
- D-fructose 6-phosphate + H2O -> ?; Thermococcus onnurineus [Lee 2008]
- L-histidinol 1-phosphate + H2O -> L-histidinol + phosphate (105% of the activity with D-myo-inositol1-phosphate); Arabidopsis thaliana [Nourbakhsh 2015]
- L-histidinol phosphate + H2O -> L-histidinol + phosphate; Salmonella enterica subsp. enterica serovar Typhimurium, Serratia marcescens, Neurospora crassa, Escherichia coli, Salmonella enterica subsp. enterica serovar Typhimurium TA387, Corynebacterium glutamicum, Saccharomyces cerevisiae, Buchnera aphidicola, Bacillus subtilis, Thermus thermophilus, Thermus thermophilus HB8 / ATCC 27634 / DSM 579, Streptomyces coelicolor, Streptomyces coelicolor A3(2), Thermococcus onnurineus, Arabidopsis thaliana [Staples 1980, Brady 1973, Staples 1979, Sugiura 1987, Carsiotis 1974a, Grisolia 1982, Houston 1974a, Araki 1974, Houston 1974b, Millay 1973, Gorman j.A.; Hu 1969, Ames 1957, Carsiotis 1974b, Brady 1972, Clark 1998, le Coq 1999, Omi 2004, Omi 2007, Marineo 2008, Lee 2008, Rangarajan 2006, Petersen 2010]
- L-histidinol phosphate + H2O -> L-histidinol + phosphate (low activity); Corynebacterium glutamicum, Corynebacterium glutamicum LMG 3730, Corynebacterium glutamicum ATCC 13032, Corynebacterium glutamicum JCM 1318, Corynebacterium glutamicum NCIMB 10025, Corynebacterium glutamicum DSM 20300 [Kulis-Horn 2017]
- L-histidinol phosphate + H2O -> L-histidinol + phosphate (the enzyme encoded by the Rv3137 gene, belonging to the inositol monophosphatase (IMPase) family, functions as the Mtb HolPase and specifically dephosphorylates histidinol phosphate); Mycobacterium tuberculosis, Mycobacterium tuberculosis H37Rv, Mycobacterium tuberculosis ATCC 25618 [Jha 2018]
- L-phosphoserine + H2O -> L-serine + phosphate; Thermococcus onnurineus [Lee 2008]
- N-formyl-L-histidinol phosphate + H2O -> N-formyl-L-histidinol + phosphate (the rate of hydrolysis of N-formyl-L-histidinol phosphate is less than 1% of the rate of hydrolysis of L-histidinol phosphate at pH 8.5); Lactococcus lactis subsp. lactis, Lactococcus lactis subsp. lactis IL1403 [Ghodge 2013]

Metals and ions:
- divalent cation is required; Corynebacterium glutamicum [Kulis-Horn 2017]
- no activating effect by Zn2+, Cu2+, Ca2+, Mi2+, and Fe2+ at 5 mM; Corynebacterium glutamicum [Kulis-Horn 2017]
- no activating effect on activity by Zn2+, Cu2+, Ca2+, Mi2+, and Fe2+ at 5 mM; Corynebacterium glutamicum [Kulis-Horn 2017]
- the enzyme does not show any significant increases in catalytic activity when Zn2+, Mn2+, Co2+ or Ni2+ are added; Lactococcus lactis subsp. lactis [Ghodge 2013]
- Be2+ (increases Km at pH 6.5); Salmonella enterica subsp. enterica serovar Typhimurium [Houston 1974a]
- Co2+ (20% activation compared to Mg2+ at 5 mM); Corynebacterium glutamicum [Kulis-Horn 2017]
- Co2+ (20% of the activity with Mg2+); Corynebacterium glutamicum [Kulis-Horn 2017]
- Co2+ (47% of the activity with Mg2+); Corynebacterium glutamicum [Kulis-Horn 2017]
- Co2+ (50% activation compared to Mg2+ at 5 mM); Corynebacterium glutamicum [Kulis-Horn 2017]
- Co2+ (activating); Escherichia coli [Rangarajan 2006]
- Co2+ (shifts optimal pH to 6.5, decreases Km at pH 6.5); Salmonella enterica subsp. enterica serovar Typhimurium [Houston 1974a]
- Co2+ (strong activity in the presence of Co2+); Thermococcus onnurineus [Lee 2008]
- Cu2+ (strong activity in the presence of Cu2+); Thermococcus onnurineus [Lee 2008]
- Fe2+ (decreases Km at pH 6.5); Salmonella enterica subsp. enterica serovar Typhimurium [Houston 1974a]
- Fe2+ (part of the trinuclear metal center); Thermus thermophilus [Omi 2007]
- Iron (contains iron in the active site); Lactococcus lactis subsp. lactis [Ghodge 2013]
- Mg2+ (a divalent cation is required, saturation kinetics for Mtb HolPase with Mg2+ as a cofactor, the specificity constant (kcat/Km) with Zn2+ is 1.16fold higher compared to Mg2+, metal binding in the active site of Mtb HolPase, structure, overview); Mycobacterium tuberculosis [Jha 2018]
- Mg2+ (activates, best divalent cation); Corynebacterium glutamicum [Kulis-Horn 2017]
- Mg2+ (assay in presence of 2 mM); Arabidopsis thaliana [Nourbakhsh 2015]
- Mg2+ (assay in presence of 5 mM, Km value 0.65 mM, Hill coefficient 2.44); Corynebacterium glutamicum [Kulis-Horn 2017]
- Mg2+ (required for activity, best at 5 mM); Medicago truncatula [Ruszkowski 2016]
- Mg2+ (shifts optimal pH to 6.5); Salmonella enterica subsp. enterica serovar Typhimurium [Houston 1974a]
- Mg2+ (strong activity in the presence of Mg2+); Thermococcus onnurineus [Lee 2008]
- Mn2+ (10% activation compared to Mg2+ at 5 mM); Corynebacterium glutamicum [Kulis-Horn 2017]
- Mn2+ (11% of the activity with Mg2+); Corynebacterium glutamicum [Kulis-Horn 2017]
- Mn2+ (75-80% activation compared to Mg2+ at 5 mM); Corynebacterium glutamicum [Kulis-Horn 2017]
- Mn2+ (78% of the activity with Mg2+); Corynebacterium glutamicum [Kulis-Horn 2017]
- Mn2+ (activating); Escherichia coli [Rangarajan 2006]
- Mn2+ (shifts optimal pH to 6.5, decreases Km at pH 6.5); Salmonella enterica subsp. enterica serovar Typhimurium [Houston 1974a]
- Mn2+ (strong activity in the presence of Mn2+); Thermococcus onnurineus [Lee 2008]
- Ni2+ (increases Km at pH 6.5); Salmonella enterica subsp. enterica serovar Typhimurium [Houston 1974a]
- Ni2+ (strong activity in the presence of Ni2+); Thermococcus onnurineus [Lee 2008]
- Zn2+ (a divalent cation is required, saturation kinetics for Mtb HolPase with Zn2+ as a cofactor, the specificity constant (kcat/Km) with Zn2+ is 1.16fold higher compared to Mg2+, Michaelis-Menten kinetics, overview); Mycobacterium tuberculosis [Jha 2018]
- Zn2+ (activating); Escherichia coli [Rangarajan 2006]
- Zn2+ (contains Zn2+ in the active site); Lactococcus lactis subsp. lactis [Ghodge 2013]
- Zn2+ (part of the trinuclear metal center); Thermus thermophilus [Omi 2007]
- Zn2+ (shifts optimal pH to 6.5, decreases Km at pH 6.5); Salmonella enterica subsp. enterica serovar Typhimurium [Houston 1974a]
- Zn2+ (the presence of a structural Zn2+ ion stabilizes the conformation of an extended loop); Escherichia coli [Rangarajan 2006]

Activators (+):
- L-histidinol (about 5% activation at 10 mM and above. Cg0911 is positively feedback regulated by L-histidinol); Corynebacterium glutamicum [Kulis-Horn 2017]

Inhibitors (-):
- identification of several small-molecule inhibitors of the enzyme by target-based screening against HolPase, high-throughput compound library screening; Mycobacterium tuberculosis [Jha 2018]
- no inhibitory effect is observed by L-histidine at up to 60 mM L-histidine, by phosphate at up to 0.25 mM, or by L-histidinol at 20 mM; no inhibitory effect of L-histidine is observed with concentrations up to 60 mM L-histidine; Corynebacterium glutamicum [Kulis-Horn 2017]
- 3-[(1-(R))-1-(2,6-dichloro-4-fluorophenyl)ethoxy]-5-(1-piperidin-4-ylpyrazol-4-yl)pyridin-2-amine (NSC756645); Mycobacterium tuberculosis [Jha 2018]
- 4-chloro-1-N,3-N-bis[4-(4,5-dihydro-1H-imidazol-2-yl)phenyl]benzene-1,3-dicarboxamide (NSC67436); Mycobacterium tuberculosis [Jha 2018]
- 5,11-dimethyl-2-(2-piperidin-1-ylethyl)-6H-pyrido[4,3-b]carbazol-2-ium-9-ol (NSC311153, best tested inhibitor); Mycobacterium tuberculosis [Jha 2018]
- 5,5'-dithiobis(2-nitrobenzoic acid) (inhibits more rapidly at pH 7 than at pH 8.5); Salmonella enterica subsp. enterica serovar Typhimurium [Houston 1974b]
- 8-hydroxyquinoline; Neurospora crassa [Ames 1957]
- [(1S,4aR,10aR)-1,4a-dimethyl-7-propan-2-yl-2,3,4,9,10,10a-hexahydrophenanthren-1-yl]methanamine benzoic acid (NSC65238); Mycobacterium tuberculosis [Jha 2018]
- arsenate; Saccharomyces cerevisiae, Salmonella enterica subsp. enterica serovar Typhimurium [Brady 1972]
- Be2+; Salmonella enterica subsp. enterica serovar Typhimurium [Houston 1974a]
- Ca2+; Salmonella enterica subsp. enterica serovar Typhimurium [Houston 1974a]
- Ca2+ (0.1 mM, no activity); Escherichia coli [Rangarajan 2006]
- EDTA (0.1 mM, no activity); Escherichia coli [Rangarajan 2006]
- EDTA (10 mM, complete loss of activity; 10 mM, complete loss of activity); Corynebacterium glutamicum [Kulis-Horn 2017]
- ethylenimine; Saccharomyces cerevisiae [Houston 1974b]
- histidine; Salmonella enterica subsp. enterica serovar Typhimurium [Brady 1973, Millay 1973]
- histidinol; Salmonella enterica subsp. enterica serovar Typhimurium [Brady 1973]
- iodoacetamide; Saccharomyces cerevisiae, Salmonella enterica subsp. enterica serovar Typhimurium [Houston 1974b]
- iodoacetate; Saccharomyces cerevisiae, Salmonella enterica subsp. enterica serovar Typhimurium [Houston 1974b]
- Li+ (slight inhibition); Medicago truncatula [Ruszkowski 2016]
- Mg2+; Salmonella enterica subsp. enterica serovar Typhimurium [Houston 1974a]
- N-ethylmaleimide; Saccharomyces cerevisiae, Salmonella enterica subsp. enterica serovar Typhimurium [Houston 1974b]
- Ni2+; Salmonella enterica subsp. enterica serovar Typhimurium [Houston 1974a]
- p-chloromercuribenzoate (competitive); Salmonella enterica subsp. enterica serovar Typhimurium [Houston 1974b]
- p-chloromercuribenzoate (noncompetitive); Saccharomyces cerevisiae [Houston 1974b]
- phosphate (40% inhibition at 0.375 mM); Corynebacterium glutamicum [Kulis-Horn 2017]
- vinorelbine (NSC608210); Mycobacterium tuberculosis [Jha 2018]

IC50:
- 0.09425 mM for 5,11-dimethyl-2-(2-piperidin-1-ylethyl)-6H-pyrido[4,3-b]carbazol-2-ium-9-ol (pH 8.0, 37°C, recombinant enzyme); Mycobacterium tuberculosis [Jha 2018]
- 5.5 mM for Li+ (pH 8.4, 22°C); Medicago truncatula [Ruszkowski 2016]

KM:
- Michaelis-Menten kinetics; Medicago truncatula, Mycobacterium tuberculosis [Ruszkowski 2016, Jha 2018]
- 0.0236 mM for L-histidinol phosphate (pH 7.4, 30°C, Hill coefficient 1.47); Corynebacterium glutamicum [Kulis-Horn 2017]
- 0.03 mM for L-histidinol phosphate (in the presence of Mn2+, at 80°C and pH 6.5); Thermococcus onnurineus [Lee 2008]
- 0.03198 mM for L-histidinol phosphate (pH 8.0, 37°C, recombinant enzyme); Mycobacterium tuberculosis [Jha 2018]
- 0.041 mM for L-histidinol phosphate (in 25 mM Tris-HCl (pH 7.5), 70 nM enzyme, 0.025 mM Mg2+, and 0.2 mM histidinol phosphate, at 25°C, in the presence of 0.05 mM Zn2+); Escherichia coli [Rangarajan 2006]
- 0.05 mM for L-histidinol phosphate (in the presence of Co2+, at 80°C and pH 6.5); Thermococcus onnurineus [Lee 2008]
- 0.052 mM for L-histidinol phosphate (in 25 mM Tris-HCl (pH 7.5), 70 nM enzyme, 0.025 mM Mg2+, and 0.2 mM histidinol phosphate, at 25°C, in the presence of 0.05 mM Mn2+); Escherichia coli [Rangarajan 2006]
- 0.054 mM for L-histidinol phosphate (in 25 mM Tris-HCl (pH 7.5), 70 nM enzyme, 0.025 mM Mg2+, and 0.2 mM histidinol phosphate, at 25°C, in the presence of 0.05 mM Co2+); Escherichia coli [Rangarajan 2006]
- 0.054 mM for L-histidinol phosphate (in 25 mM Tris-HCl (pH 7.5), 70 nM enzyme, 0.025 mM Mg2+, and 0.2 mM histidinol phosphate, at 25°C, in the presence of 0.05 mM Mg2+); Escherichia coli [Rangarajan 2006]
- 0.09 mM for L-histidinol phosphate (in the presence of Mg2+, at 80°C and pH 6.5); Thermococcus onnurineus [Lee 2008]
- 0.09 mM for L-histidinol phosphate (in the presence of Ni2+, at 80°C and pH 6.5); Thermococcus onnurineus [Lee 2008]
- 0.1-0.3 mM for L-histidinol phosphate; Salmonella enterica subsp. enterica serovar Typhimurium [Houston 1974a]
- 0.11 mM for L-histidinol phosphate; Saccharomyces cerevisiae [Gorman j.A.; Hu 1969]
- 0.13 mM for L-histidinol phosphate; Salmonella enterica subsp. enterica serovar Typhimurium [Staples 1979]
- 0.14 mM for L-histidinol phosphate (mutant enzyme D228N, at pH 9.0 and 22°C); Lactococcus lactis subsp. lactis [Ghodge 2013]
- 0.15 mM for L-histidinol phosphate; Salmonella enterica subsp. enterica serovar Typhimurium [Staples 1980]
- 0.18 mM for L-histidinol 1-phosphate (pH 7.5, 25°C); Arabidopsis thaliana [Nourbakhsh 2015]
- 0.25 mM for L-histidinol phosphate; Saccharomyces cerevisiae [Millay 1973]
- 0.263 mM for L-histidinol phosphate (pH 8.4, 22°C); Medicago truncatula [Ruszkowski 2016]
- 0.27 mM for L-histidinol phosphate; Thermus thermophilus [Omi 2007]
- 0.3 mM for L-histidinol phosphate; Salmonella enterica subsp. enterica serovar Typhimurium [Brady 1973]
- 0.59 mM for AMP (in the presence of 1 mM Co2+, at 80°C and pH 6.5); Thermococcus onnurineus [Lee 2008]
- 0.638 mM for L-histidinol phosphate (pH 7.4, 30°C, Hill coefficient 1.47); Corynebacterium glutamicum [Kulis-Horn 2017]
- 0.74 mM for L-histidinol phosphate (mutant enzyme Y117F, at pH 9.0 and 22°C); Lactococcus lactis subsp. lactis [Ghodge 2013]
- 1.3 mM for L-histidinol phosphate (mutant enzyme H42N, at pH 9.0 and 22°C); Lactococcus lactis subsp. lactis [Ghodge 2013]
- 1.45 mM for L-phosphoserine (in the presence of 1 mM Co2+, at 80°C and pH 6.5); Thermococcus onnurineus [Lee 2008]
- 1.5 mM for L-histidinol phosphate (mutant enzyme R160M, at pH 9.0 and 22°C); Lactococcus lactis subsp. lactis [Ghodge 2013]
- 1.7 mM for L-histidinol phosphate (mutant enzyme E115Q, at pH 9.0 and 22°C); Lactococcus lactis subsp. lactis [Ghodge 2013]
- 1.7 mM for L-histidinol phosphate (mutant enzyme HY157F, at pH 9.0 and 22°C); Lactococcus lactis subsp. lactis [Ghodge 2013]
- 1.9 mM for L-histidinol phosphate (wild type enzyme, at pH 9.0 and 22°C); Lactococcus lactis subsp. lactis [Ghodge 2013]
- 2.3 mM for L-histidinol phosphate (mutant enzyme Y161F, at pH 9.0 and 22°C); Lactococcus lactis subsp. lactis [Ghodge 2013]
- 2.37 mM for D-fructose 6-phosphate (in the presence of 1 mM Co2+, at 80°C and pH 6.5); Thermococcus onnurineus [Lee 2008]
- 2.5 mM for L-histidinol phosphate (mutant enzyme Y161A, at pH 9.0 and 22°C); Lactococcus lactis subsp. lactis [Ghodge 2013]
- 4.2 mM for L-histidinol phosphate; Neurospora crassa [Ames 1957]
- 4.5 mM for L-histidinol phosphate (mutant enzyme R197M, at pH 9.0 and 22°C); Lactococcus lactis subsp. lactis [Ghodge 2013]
- 5.4 mM for L-histidinol phosphate (mutant enzyme Y117A, at pH 9.0 and 22°C); Lactococcus lactis subsp. lactis [Ghodge 2013]

kcat:
- 0.013 s-1 for L-histidinol phosphate (pH 7.4, 30°C); Corynebacterium glutamicum [Kulis-Horn 2017]
- 0.031 s-1 for L-histidinol phosphate (mutant enzyme D228N, at pH 9.0 and 22°C); Lactococcus lactis subsp. lactis [Ghodge 2013]
- 0.62 s-1 for L-histidinol phosphate (mutant enzyme H42N, at pH 9.0 and 22°C); Lactococcus lactis subsp. lactis [Ghodge 2013]
- 0.74 s-1 for L-histidinol phosphate (mutant enzyme R160M, at pH 9.0 and 22°C); Lactococcus lactis subsp. lactis [Ghodge 2013]
- 0.93 s-1 for L-histidinol phosphate; Thermus thermophilus [Omi 2007]
- 0.99 s-1 for L-histidinol phosphate (pH 8.0, 37°C, recombinant enzyme); Mycobacterium tuberculosis [Jha 2018]
- 1.04 s-1 for L-histidinol phosphate (pH 7.4, 30°C); Corynebacterium glutamicum [Kulis-Horn 2017]
- 1.3 s-1 for L-histidinol 1-phosphate (pH 7.5, 25°C); Arabidopsis thaliana [Nourbakhsh 2015]
- 11 s-1 for D-fructose 6-phosphate (in the presence of 1 mM Co2+, at 80°C and pH 6.5); Thermococcus onnurineus [Lee 2008]
- 110 s-1 for L-histidinol phosphate (mutant enzyme Y117F, at pH 9.0 and 22°C); Lactococcus lactis subsp. lactis [Ghodge 2013]
- 14 s-1 for L-phosphoserine (in the presence of 1 mM Co2+, at 80°C and pH 6.5); Thermococcus onnurineus [Lee 2008]
- 1410 s-1 for L-histidinol phosphate (in 25 mM Tris-HCl (pH 7.5), 70 nM enzyme, 0.025 mM Mg2+, and 0.2 mM histidinol phosphate, at 25°C, in the presence of 0.05 mM Zn2+); Escherichia coli [Rangarajan 2006]
- 174 s-1 for L-histidinol phosphate (wild type enzyme, at pH 9.0 and 22°C); Lactococcus lactis subsp. lactis [Ghodge 2013]
- 180 s-1 for L-histidinol phosphate (mutant enzyme Y161F, at pH 9.0 and 22°C); Lactococcus lactis subsp. lactis [Ghodge 2013]
- 20-50 s-1 for L-histidinol phosphate (in 25 mM Tris-HCl (pH 7.5), 70 nM enzyme, 0.025 mM Mg2+, and 0.2 mM histidinol phosphate, at 25°C, in the presence of 0.05 mM Co2+); Escherichia coli [Rangarajan 2006]
- 2140 s-1 for L-histidinol phosphate (in 25 mM Tris-HCl (pH 7.5), 70 nM enzyme, 0.025 mM Mg2+, and 0.2 mM histidinol phosphate, at 25°C, in the presence of 0.05 mM Mg2+); Escherichia coli [Rangarajan 2006]
- 260 s-1 for L-histidinol phosphate (in the presence of 1 mM Co2+, at 80°C and pH 6.5); Thermococcus onnurineus [Lee 2008]
- 29 s-1 for AMP (in the presence of 1 mM Co2+, at 80°C and pH 6.5); Thermococcus onnurineus [Lee 2008]
- 290 s-1 for L-histidinol phosphate (in the presence of 1 mM Ni2+, at 80°C and pH 6.5); Thermococcus onnurineus [Lee 2008]
- 3.6 s-1 for L-histidinol phosphate (pH 8.4, 22°C); Medicago truncatula [Ruszkowski 2016]
- 31 s-1 for L-histidinol phosphate (mutant enzyme E115Q, at pH 9.0 and 22°C); Lactococcus lactis subsp. lactis [Ghodge 2013]
- 320 s-1 for L-histidinol phosphate (in the presence of 1 mM Mn2+, at 80°C and pH 6.5); Thermococcus onnurineus [Lee 2008]
- 38 s-1 for L-histidinol phosphate (mutant enzyme R197M, at pH 9.0 and 22°C); Lactococcus lactis subsp. lactis [Ghodge 2013]
- 420 s-1 for L-histidinol phosphate (in the presence of 1 mM Mg2+, at 80°C and pH 6.5); Thermococcus onnurineus [Lee 2008]
- 48 s-1 for L-histidinol phosphate (mutant enzyme Y161A, at pH 9.0 and 22°C); Lactococcus lactis subsp. lactis [Ghodge 2013]
- 53 s-1 for L-histidinol phosphate (mutant enzyme Y117A, at pH 9.0 and 22°C); Lactococcus lactis subsp. lactis [Ghodge 2013]
- 61 s-1 for L-histidinol phosphate (mutant enzyme HY157F, at pH 9.0 and 22°C); Lactococcus lactis subsp. lactis [Ghodge 2013]
- 960 s-1 for L-histidinol phosphate (in 25 mM Tris-HCl (pH 7.5), 70 nM enzyme, 0.025 mM Mg2+, and 0.2 mM histidinol phosphate, at 25°C, in the presence of 0.05 mM Mn2+); Escherichia coli [Rangarajan 2006]

kcat/KM:
- 0.002 mM-1 s-1 for L-histidinol phosphate (pH 7.4, 30°C, Hill coefficient 1.47); Corynebacterium glutamicum [Kulis-Horn 2017]
- 0.22 mM-1 s-1 for L-histidinol phosphate (mutant enzyme D228N, at pH 9.0 and 22°C); Lactococcus lactis subsp. lactis [Ghodge 2013]
- 0.48 mM-1 s-1 for L-histidinol phosphate (mutant enzyme H42N, at pH 9.0 and 22°C); Lactococcus lactis subsp. lactis [Ghodge 2013]
- 0.49 mM-1 s-1 for L-histidinol phosphate (mutant enzyme R160M, at pH 9.0 and 22°C); Lactococcus lactis subsp. lactis [Ghodge 2013]
- 13.69 mM-1 s-1 for L-histidinol phosphate (pH 8.4, 22°C); Medicago truncatula [Ruszkowski 2016]
- 150 mM-1 s-1 for L-histidinol phosphate (mutant enzyme Y117F, at pH 9.0 and 22°C); Lactococcus lactis subsp. lactis [Ghodge 2013]
- 18 mM-1 s-1 for L-histidinol phosphate (mutant enzyme E115Q, at pH 9.0 and 22°C); Lactococcus lactis subsp. lactis [Ghodge 2013]
- 25 mM-1 s-1 for L-histidinol phosphate (mutant enzyme Y161A, at pH 9.0 and 22°C); Lactococcus lactis subsp. lactis [Ghodge 2013]
- 30.96 mM-1 s-1 for L-histidinol phosphate (pH 8.0, 37°C, recombinant enzyme); Mycobacterium tuberculosis [Jha 2018]
- 36 mM-1 s-1 for L-histidinol phosphate (mutant enzyme HY157F, at pH 9.0 and 22°C); Lactococcus lactis subsp. lactis [Ghodge 2013]
- 44.1 mM-1 s-1 for L-histidinol phosphate (pH 7.4, 30°C, Hill coefficient 1.47); Corynebacterium glutamicum [Kulis-Horn 2017]
- 7.9 mM-1 s-1 for L-histidinol 1-phosphate (pH 7.5, 25°C); Arabidopsis thaliana [Nourbakhsh 2015]
- 79 mM-1 s-1 for L-histidinol phosphate (mutant enzyme Y161F, at pH 9.0 and 22°C); Lactococcus lactis subsp. lactis [Ghodge 2013]
- 8.5 mM-1 s-1 for L-histidinol phosphate (mutant enzyme R197M, at pH 9.0 and 22°C); Lactococcus lactis subsp. lactis [Ghodge 2013]
- 89 mM-1 s-1 for L-histidinol phosphate (at pH 9.0 and 22°C); Lactococcus lactis subsp. lactis [Ghodge 2013]
- 9.8 mM-1 s-1 for L-histidinol phosphate (mutant enzyme Y117A, at pH 9.0 and 22°C); Lactococcus lactis subsp. lactis [Ghodge 2013]

Specific activity:
- 0.0252 µmol/min/mg (strain L120); Serratia marcescens [Sugiura 1987]
- 0.0498 µmol/min/mg (strain L120 (pSH368)); Serratia marcescens [Sugiura 1987]
- 0.0503 µmol/min/mg (strain L120 (pSS503)); Serratia marcescens [Sugiura 1987]
- 0.15 µmol/min/mg; Neurospora crassa [Carsiotis 1974b]
- 0.225 µmol/min/mg (strain 74A, grown in 0.5 mM tryptophan); Neurospora crassa [Carsiotis 1974a]
- 0.241 µmol/min/mg (strain 74A, grown in 0.1 mM tryptophan); Neurospora crassa [Carsiotis 1974a]
- 0.25 µmol/min/mg (strain 74A, grown in absence of tryptophan); Neurospora crassa [Carsiotis 1974a]
- 0.273 µmol/min/mg (strain trp-1-13A, grown in 0.5 mM tryptophan); Neurospora crassa [Carsiotis 1974a]
- 0.333 µmol/min/mg (strain trp-4-9A, grown in 0.5 mM tryptophan); Neurospora crassa [Carsiotis 1974a]
- 0.541 µmol/min/mg (strain trp-1-13A, grown in 0.1 mM tryptophan); Neurospora crassa [Carsiotis 1974a]
- 0.575 µmol/min/mg (strain trp-4-9A, grown in 0.1 mM tryptophan); Neurospora crassa [Carsiotis 1974a]
- 2.586 µmol/min/mg (at pH 8.0); Streptomyces coelicolor [Marineo 2008]
- 202000 µmol/min/mg; Salmonella enterica subsp. enterica serovar Typhimurium [Staples 1980]
- 426.7 µmol/min/mg; Saccharomyces cerevisiae [Millay 1973]
- 677000 µmol/min/mg; Salmonella enterica subsp. enterica serovar Typhimurium [Staples 1979]

Enzyme: EC 3.1.3.15: histidinol-phosphatase.
BRENDA pathways: histidine metabolism; serine metabolism
KEGG pathways: Biosynthesis of secondary metabolites; Glycine, serine and threonine metabolism; Histidine metabolism; Methane metabolism; Microbial metabolism in diverse environments
MetaCyc pathways: L-histidine biosynthesis; L-serine biosynthesis I
Protein:
- Salmonella enterica subsp. enterica serovar Typhimurium, Escherichia coli, Salmonella enterica subsp. enterica serovar Typhimurium TA387, Corynebacterium glutamicum, Saccharomyces cerevisiae, Neurospora crassa, Buchnera aphidicola, Bacillus subtilis, Salmonella enterica, Thermus thermophilus, Thermus thermophilus HB8 / ATCC 27634 / DSM 579, Streptomyces coelicolor, Streptomyces coelicolor A3(2), Thermococcus onnurineus [Staples 1980, Brady 1973, Staples 1979, Grisolia 1982, Houston 1974a, Araki 1974, Houston 1974b, Millay 1973, Gorman j.A.; Hu 1969, Ames 1957, Brady 1972, Clark 1998, le Coq 1999, Brilli 2004, Omi 2007, Marineo 2008, Lee 2008, Rangarajan 2006]
- HB8; Thermus thermophilus, Thermus thermophilus HB8 / ATCC 27634 / DSM 579 [Omi 2004]
- strain L120 containing pSS503 or pSH 368 compared with strain L120; Serratia marcescens [Sugiura 1987]
- wild-type strain 74A, mutants trp-4-9A and trp-1-13A; Neurospora crassa [Carsiotis 1974a, Carsiotis 1974b]
- A0A072V306; Medicago truncatula [Wang 2019]
- B1PRL6; Thermococcus onnurineus NA1 [Jung 2009]
- Cgl0800 (Q8NS79), hisN (Q8NS80); Corynebacterium glutamicum, Corynebacterium glutamicum ATCC 13032, Corynebacterium glutamicum DSM 20300, Corynebacterium glutamicum JCM 1318, Corynebacterium glutamicum LMG 3730, Corynebacterium glutamicum NCIMB 10025 [Kulis-Horn 2017]
- hisK (Q02150); Lactococcus lactis subsp. lactis, Lactococcus lactis subsp. lactis IL1403 [Ghodge 2013]
- hisN (P95189); Mycobacterium tuberculosis, Mycobacterium tuberculosis ATCC 25618, Mycobacterium tuberculosis H37Rv [Jha 2018]
- hisN (Q8NS80); Corynebacterium glutamicum [Kulis-Horn 2014]
- HISN7 (Q6NPM8); Arabidopsis thaliana [Petersen 2010]
- HISN7 (Q6NPM8) (isoform Impl2, catalyzes both the reactions of EC 3.1.3.15 and 3.1.3.25); Arabidopsis thaliana [Nourbakhsh 2015]
- MTR_3g117220 (G7J7Q5) (Medicago tribuloides); Medicago truncatula [Ruszkowski 2016]

References:
[Staples 1980] Staples, M.A.; Houston, L.L. Purification of the bifunctional enzyme imidazoleglycerolphosphate dehydratase-histidinol phosphatase of Salmonella typhimurium (1980), Biochim. Biophys. Acta, 613, 210-219.
[Brady 1973] Brady, D.R.; Houston, L.L. Some properties of the catalytic sites of imidazoleglycerol phosphate dehydratase-histidinol phosphate phosphatase, a bifunctional enzyme from Salmonella typhimurium (1973), J. Biol. Chem., 248, 2588-2592.
[Staples 1979] Staples, M.A.; Houston, L.L. Proteolytic degradation of imidazoleglycerolphosphate dehydratase-histidinol phosphatase from Salmonella typhimurium and the isolation of a resistant bifunctional core enzyme (1979), J. Biol. Chem., 254, 1395-1401.
[Sugiura 1987] Sugiura, M.; Suzuki, S.; Kisumi M. Improvement of histidine-producing strains of Serratia marcescens by cloning of a mutant allele of the histidine operon on a mini-F plasmid vector (1987), Agric. Biol. Chem., 2, 371-377.
[Carsiotis 1974a] Carsiotis, M.; Jones R.F. Cross-pathway regulation: tryptophan-mediated control of histidine and arginine biosynthetic enzymes in Neurospora crassa (1974), J. Bacteriol., 119, 889-892.
[Grisolia 1982] Grisolia, V.; Carlomagno, M.S.; Bruni, C.B. Cloning and expression of the distal portion of the histidine operon of Escherichia coli K-12 (1982), J. Bacteriol., 151, 692-700.
[Houston 1974a] Houston, L.L.; Graham, M.E. Divalent metal Ion effects on a mutant histidinol phophate phosphatase from Samonella typhimurium (1974), Arch. Biochem. Biophys., 162, 513-522.
[Araki 1974] Araki, K.; Nakayama K. A Biochemical characterization of histidine auxotrophs (1974), Agric. Biol. Chem., 38, 2219-2225.
[Houston 1974b] Houston, L.L.; Millay, Jr., H. Effect of sulfhydryl reagents on the activity of histidinolphosphatase from Salmonella typhimurium and bakers¦s yeast (1974), Biochim. Biophys. Acta, 370, 216-226.
[Millay 1973] Millay, H.; Houston, L.L. Purification and properties of yeast histidinol phosphate phosphatase (1973), Biochemistry, 12, 2591-2596.
[Gorman j.A.; Hu 1969] Gorman j.A.; Hu, A.S.L. The separation and partial characterization of L-histidinol phosphatase and an alkaline phosphatase of saccharomyces cerevisiae (1969), J. Biol. Chem., 244, 1645-1650.
[Ames 1957] Ames, B.N. The biosynthesis of histidine: L-histidinol phosphate phosphatase (1957), J. Biol. Chem., 226, 583-593.
[Carsiotis 1974b] Carsiotis, M.; Jones, R.F.; Wesseling, A.C. Cross-pathway regulation: histidine-mediated control of histidine, tryptophan, and arginine biosynthetic enzymes in Neurospora crassa (1974), J. Bacteriol., 119, 893-898.
[Brady 1972] Brady, D.R.; Houston, L.L. New assay for histidinol phosphate phosphatase using a coupled reaction (1972), Anal. Chem., 48, 480-482.
[Clark 1998] Clark, M.A.; Baumann, L.; Baumann, P. Buchnera aphidicola (aphid ndosymbiont) contains genes encoding enzymes of histidine biosynthesis (1998), Curr. Microbiol., 37, 356-358.
[le Coq 1999] le Coq, D.; Fillinger, S.; Aymerich, S. Histidinol phosphate phosphatase, catalyzing the penultimate step of the histidine biosynthesis pathway, is encoded by ytvP (hisJ) in Bacillus subtilis (1999), J. Bacteriol., 181, 3277-3280.
[Omi 2004] Omi, R.; Goto, M.; Nakagawa, N.; Miyahara, I.; Hirotsu, K. Expression, purification and preliminary X-ray characterization of histidinol phosphate phosphatase (2004), Acta Crystallogr. Sect. D, 60, 574-576.
[Brilli 2004] Brilli, M.; Fani, R. Molecular evolution of hisB genes (2004), J. Mol. Evol., 58, 225-237.
[Omi 2007] Omi, R.; Goto, M.; Miyahara, I.; Manzoku, M.; Ebihara, A.; Hirotsu, K. Crystal structure of monofunctional histidinol phosphate phosphatase from Thermus thermophilus HB8 (2007), Biochemistry, 46, 12618-12627.
[Marineo 2008] Marineo, S.; Cusimano, M.G.; Limauro, D.; Coticchio, G.; Puglia, A.M. The histidinol phosphate phosphatase involved in histidine biosynthetic pathway is encoded by SCO5208 (hisN) in Streptomyces coelicolor A3(2) (2008), Curr. Microbiol., 56, 6-13.
[Lee 2008] Lee, H.S.; Cho, Y.; Lee, J.H.; Kang, S.G. Novel monofunctional histidinol-phosphate phosphatase of the DDDD superfamily of phosphohydrolases (2008), J. Bacteriol., 190, 2629-2632.
[Rangarajan 2006] Rangarajan, E.S.; Proteau, A.; Wagner, J.; Hung, M.N.; Matte, A.; Cygler, M. Structural snapshots of Escherichia coli histidinol phosphate phosphatase along the reaction pathway (2006), J. Biol. Chem., 281, 37930-37941.
[Jung 2009] Jung, H.I.; Lee, H.S.; An, Y.J.; Cho, Y.; Lee, J.H.; Kang, S.G.; Cha, S.S. Crystallization and preliminary X-ray crystallographic analysis of a novel histidinol-phosphate phosphatase from Thermococcus onnurineus NA1 (2009), Acta Crystallogr. Sect. F, 65, 472-474.
[Petersen 2010] Petersen, L.N.; Marineo, S.; Mandala, S.; Davids, F.; Sewell, B.T.; Ingle, R.A. The missing link in plant histidine biosynthesis: arabidopsis myoinositol monophosphatase-like2 encodes a functional histidinol-phosphate phosphatase (2010), Plant Physiol., 152, 1186-1196.
[Ghodge 2013] Ghodge, S.V.; Fedorov, A.A.; Fedorov, E.V.; Hillerich, B.; Seidel, R.; Almo, S.C.; Raushel, F.M. Structural and mechanistic characterization of L-histidinol phosphate phosphatase from the polymerase and histidinol phosphatase family of proteins (2013), Biochemistry, 52, 1101-1112.
[Kulis-Horn 2014] Kulis-Horn, R.K.; Persicke, M.; Kalinowski, J. Histidine biosynthesis, its regulation and biotechnological application in Corynebacterium glutamicum (2014), Microb. Biotechnol., 7, 5-25.
[Kulis-Horn 2017] Kulis-Horn, R.; Rueckert, C.; Kalinowski, J.; Persicke, M. Sequence-based identification of inositol monophosphatase-like histidinol-phosphate phosphatases (HisN) in Corynebacterium glutamicum, Actinobacteria, and beyond (2017), BMC Microbiol., 17, 161 .
[Nourbakhsh 2015] Nourbakhsh, A.; Collakova, E.; Gillaspy, G. Characterization of the inositol monophosphatase gene family in Arabidopsis (2015), Front. Plant Sci., 5, 725 .
[Ruszkowski 2016] Ruszkowski, M.; Dauter, Z. Structural studies of Medicago truncatula histidinol phosphate phosphatase from inositol monophosphatase superfamily reveal details of penultimate step of histidine biosynthesis in plants (2016), J. Biol. Chem., 291, 9960-9973 .
[Jha 2018] Jha, B.; Kumar, D.; Sharma, A.; Dwivedy, A.; Singh, R.; Biswal, B.K. Identification and structural characterization of a histidinol phosphate phosphatase from Mycobacterium tuberculosis (2018), J. Biol. Chem., 293, 10102-10118 .
[Wang 2019] Wang, J. Crystallographic identification of spontaneous oxidation intermediates and products of protein sulfhydryl groups (2019), Protein Sci., 28, 472-477.